Causal activity model. Organism: Mus musculus.

1. activity of Ckap5 [PMID 23936366]
   is causally upstream of or within step 2 (dendritic spine maintenance) [PMID 23936366]

2. dendritic spine maintenance
   occurs in: hippocampus CA1 [PMID 23936366]

3. activity of Ckap5 [PMID 23936366]
   is causally upstream of or within step 4 (protein-RNA complex assembly) [PMID 23936366]

4. protein-RNA complex assembly
   occurs in: dendrite [PMID 23936366]; hippocampal neuron [PMID 23936366]

5. activity of Ckap5 [PMID 23936366]
   is causally upstream of or within step 6 (positive regulation of endocytosis) [PMID 23936366]

6. positive regulation of endocytosis
   input: Gria1 [PMID 23936366]

7. activity of Ckap5 [PMID 23936366]
   is causally upstream of or within step 8 (protein-RNA complex assembly) [PMID 23936366]

8. protein-RNA complex assembly
   occurs in: hippocampal neuron [PMID 23936366]

9. activity of Ckap5 [PMID 23936366]
   is causally upstream of step 10 (cytoplasmic translation) [PMID 23936366]

10. cytoplasmic translation
   occurs in: hippocampal neuron [PMID 23936366]; neuronal ribonucleoprotein granule [PMID 23936366]

11. activity of Ckap5 [PMID 23936366]
   is causally upstream of or within step 12 (cytoplasmic translation) [PMID 23936366]

12. cytoplasmic translation
   occurs in: neuronal ribonucleoprotein granule [PMID 23936366]; hippocampal neuron [PMID 23936366]

13. activity of Ckap5 [PMID 23936366]
   is causally upstream of or within step 14 (excitatory postsynaptic potential) [PMID 23936366]

14. excitatory postsynaptic potential
   occurs in: hippocampus CA1 [PMID 23936366]

15. activity of Ckap5 [PMID 23936366]
   is causally upstream of or within step 16 (long-term synaptic potentiation) [PMID 23936366]

16. long-term synaptic potentiation
   occurs in: hippocampus CA1 [PMID 23936366]

17. activity of Ckap5 [PMID 23936366]
   is causally upstream of or within visual learning [PMID 23936366]

18. activity of Ckap5 [PMID 23936366]
   is causally upstream of or within habituation [PMID 23936366]
Other statements:
- Arc (active in dendrite) [PMID 23936366]
- Arc (active in neuronal ribonucleoprotein granule) [PMID 23936366]
- Ckap5 (active in dendrite) [PMID 23936366]
- Ckap5 (active in neuronal ribonucleoprotein granule) [PMID 23936366]
- Ckap5 (active in perikaryon) [PMID 23936366]
- Gria1 (active in cell surface) [PMID 23936366]
- Gria1 (active in dendrite) [PMID 23936366]
- Gria1 (located in cell body) [PMID 23936366]
- Map2 (active in apical dendrite) [PMID 23936366]

Gene products: Arc, Ckap5, Gria1, Map2

Model: PMID:23936366_LN_enabled by Ckap5 Mmus